Reaction: UDP (MNXM1102128) + H(+) (MNXM1) + 3-O-beta-D-glucosyl-daphnetin (MNXM97661) = UDP-alpha-D-glucose (MNXM1364019) + 7,8-dihydroxycoumarin (MNXM4422)
Mass and charge balanced.
Compounds:
- UDP (MNXM1102128; chebi:58223), C9H11N2O12P2, charge -3, SMILES O=C1C=CN([C@@H]2O[C@H](COP(=O)([O-])OP(=O)([O-])[O-])[C@@H](O)[C@H]2O)C(=O)N1
- H(+) (MNXM1; mnx:PROTON), H, charge 1, SMILES [H+]
- 3-O-beta-D-glucosyl-daphnetin (MNXM97661; metacycM:CPD-14434), C15H16O9, charge 0, SMILES O=C1OC2=C(C=CC=C2O)C=C1O[C@@H]1O[C@H](CO)[C@@H](O)[C@H](O)[C@H]1O
- UDP-alpha-D-glucose (MNXM1364019; chebi:58885), C15H22N2O17P2, charge -2, SMILES O=C1C=CN([C@@H]2O[C@H](COP(=O)([O-])OP(=O)([O-])O[C@H]3O[C@H](CO)[C@@H](O)[C@H](O)[C@H]3O)[C@@H](O)[C@H]2O)C(=O)N1
- 7,8-dihydroxycoumarin (MNXM4422; chebi:17313), C9H6O4, charge 0, SMILES O=C1C=CC2=CC=C(O)C(O)=C2O1

The same reaction in each source database:
- MetaCyc: UDP-alpha-D-glucose + daphnetin => UDP + 3-O-beta-D-glucosyl-daphnetin + H+
- ModelSEED: UDP-GLUCOSE + 7,8-Dihydroxy-2H-1-benzopyran-2-one = UDP + 3-O-beta-D-glucosyl-daphnetin
- ModelSEED: UDP-glucose + 7,8-Dihydroxy-2H-1-benzopyran-2-one = UDP + 3-O-beta-D-glucosyl-daphnetin
- ModelSEED: UDP-glucose + Daphnetin = UDP + 3-O-beta-D-glucosyl-daphnetin

Names: flavonol 3-O-glucosyltransferase; RXN-13452.c; RXN-13452.c.araexp.CPD-12575
EC numbers: 2.4.1.91 (flavonol 3-O-glucosyltransferase)
Source identifiers: MetaCyc RXN-13452, ModelSEED rxn37729, ModelSEED rxn37730, ModelSEED rxn48413
MetaNetX MNXR143850
